Glutathione S-transferase theta-2B (GSTT2B, UniProt P0CG30)

Organism: Homo sapiens
EC: 2.5.1.18
Copies in the complex: 2

Reactions catalysed:
Aldophosphamide + Glutathione => 4-Glutathionyl cyclophosphamide + Water

Function:
Conjugation of reduced glutathione to a wide number of exogenous and endogenous hydrophobic electrophiles. Has a sulfatase activity.